Organism: Xylella fastidiosa (strain M23)

Sub-pathway: L-valine from pyruvate
Step 3 of 4: Dihydroxy-acid dehydratase, gene ilvD (XfasM23_0066), UniProt B2I699, EC 4.2.1.9
  (2R)-2,3-dihydroxy-3-methylbutanoate => 3-methyl-2-oxobutanoate + H2O [RHEA:24809]
  (2R,3R)-2,3-dihydroxy-3-methylpentanoate => (S)-3-methyl-2-oxopentanoate + H2O [RHEA:27694]
  Cofactors: [2Fe-2S] cluster, Mg(2+)
  Evidence for the pathway: by sequence model

Pathway: L-valine biosynthesis (amino-acid biosynthesis) in Xylella fastidiosa (strain M23).
